Tyrosine metabolism in Streptomyces coelicolor A3(2)
Subsystem of Sco-GEM, a genome-scale metabolic model of Streptomyces coelicolor A3(2). It holds 10 reactions and 8 genes.
The model file names no subsystems; reactions are grouped by the subsystem or pathway that their identifiers have in BiGG, VMH, KEGG or MetaCyc, so a group may be only a fragment of its pathway.

- 3-(4-Hydroxyphenyl)pyruvate + O2 -> CO2 + Homogentisate in the cytoplasm. 4-Hydroxyphenylpyruvate:oxygen oxidoreductase (EC 1.13.11.27), encoded by SCE19A.27c [SCO2927].
- Homogentisate + O2 -> 4-Maleylacetoacetate + H+ in the cytoplasm. Homogentisate:oxygen 1,2-oxidoreductase (decyclizing) (EC 1.13.11.5), encoded by SCO1715.
- 4-Maleylacetoacetate <-> 4-Fumarylacetoacetate in the cytoplasm. maleylacetoacetate isomerase (EC 5.2.1.2), no gene assigned.
- 4-Fumarylacetoacetate + H2O -> Acetoacetate + Fumarate + H+ in the cytoplasm. fumarylacetoacetase (EC 3.7.1.2), encoded by SCD16A.03 [SCO4580].
- L-dopa + O2 -> 4,5-seco-dopa + H+ in the cytoplasm. 4,5-DOPA dioxygenase extradiol;4,5-DOPA-dioxygenase (EC 1.13.11.29), encoded by G_SCO3204 [SCO3204].
- 5-carboxymethyl-2-hydroxymuconate -> (3E,5R)-5-carboxy-2-oxohept-3-enedioate in the cytoplasm. 5-carboxymethyl-2-hydroxymuconate isomerase (EC 5.3.3.10), encoded by G_SCO2225 [SCO2225].
- (3E,5R)-5-carboxy-2-oxohept-3-enedioate + H+ -> (2Z,4Z)-2-hydroxyhepta-2,4-dienedioate + CO2 in the cytoplasm. 5-oxopent-3-ene-1,2,5-tricarboxylate carboxy-lyase, encoded by G_SCO5546 [SCO5546].
- (2Z,4Z)-2-hydroxyhepta-2,4-dienedioate <-> (4Z)-2-oxohept-4-enedioate in the cytoplasm. 2-oxohept-3-enedioate isomerase, encoded by G_SCO5546 [SCO5546].
- 3-maleylpyruvate <-> 3-fumarylpyruvate in the cytoplasm. maleylpyruvate cis-trans isomerase;maleylpyruvate isomerase (EC 5.2.1.4), encoded by G_SCO1959 [SCO1959].
- 3-fumarylpyruvate + H2O -> Fumarate + H+ + Pyruvate in the cytoplasm. 3-fumarylpyruvate hydrolase (EC 3.7.1.20), encoded by G_SCO5546 [SCO5546] or G_SCO6308 [SCO6308].